# Mlc (Protein mlc, mlc, UniProt P50456)

Organism: Escherichia coli K-12

## Reactions it takes part in
NagC + Mlc => NagC DNA-binding transcriptional dual regulator
Mlc => Mlc

## Regulation
Mlc inhibits (-) Class II promoter
Mlc inhibits (-) Promoter

## Function
Transcriptional repressor that regulates the expression of proteins that are part of the phosphotransferase system for sugar uptake. Regulates the expression of malT.